# Fertilin complex (Adam1b, Adam2)
Organism: Mus musculus
Source: CORUM 5.0

Subunits:
Adam1b
Adam2